# Rad and Gem related GTP binding protein 1
KEGG ortholog K07847
Symbol: REM1

Functional classification:
KEGG Orthology (KO) > Brite Hierarchies > Protein families: signaling and cellular processes > GTP-binding proteins
GTP-binding proteins > Small (monomeric) G-proteins > Ras Family > Rad/Gem/Kir [OT]

Genes in model organisms:
Homo sapiens (human): REM1
Mus musculus (house mouse): Rem1
Drosophila melanogaster (fruit fly): Rgk2, Rgk1, Ric
Rattus norvegicus (rat): Rem1
Danio rerio (zebrafish): rem1

References:
Pan JY et al. Ges, A human GTPase of the Rad/Gem/Kir family, promotes endothelial cell sprouting and cytoskeleton reorganization. J Cell Biol 149:1107-16 (2000) doi:10.1083/jcb.149.5.1107
